Carnitine metabolism in Escherichia coli O6:K15:H31 (strain 536 / UPEC)

Class: Amine and polyamine metabolism

Member: Crotonobetainyl-CoA reductase, gene caiA (ECP_0039), UniProt Q0TLV0, EC 1.3.8.13
  4-(trimethylamino)butanoyl-CoA + oxidized [electron-transfer flavoprotein] + H(+) = crotonobetainyl-CoA + reduced [electron-transfer flavoprotein] [RHEA:51584]
  Cofactors: FAD
  Location: Cytoplasm
  Function: Catalyzes the reduction of crotonobetainyl-CoA to gamma-butyrobetainyl-CoA.
  Evidence for the pathway: by sequence model
Member: L-carnitine CoA-transferase, gene caiB (ECP_0038), UniProt Q0TLV1, EC 2.8.3.21
  crotonobetainyl-CoA + (R)-carnitine = crotonobetaine + (R)-carnitinyl-CoA [RHEA:28526]
  4-(trimethylamino)butanoyl-CoA + (R)-carnitine = (R)-carnitinyl-CoA + 4-(trimethylamino)butanoate [RHEA:28418]
  Location: Cytoplasm
  Evidence for the pathway: by sequence model
Member: Crotonobetaine/carnitine--CoA ligase, gene caiC (ECP_0037), UniProt Q0TLV2, EC 6.2.1.48
  4-(trimethylamino)butanoate + ATP + CoA = 4-(trimethylamino)butanoyl-CoA + AMP + diphosphate [RHEA:55960]
  crotonobetaine + ATP + CoA = crotonobetainyl-CoA + AMP + diphosphate [RHEA:30079]
  (R)-carnitine + ATP + CoA = (R)-carnitinyl-CoA + AMP + diphosphate [RHEA:28514]
  Evidence for the pathway: by sequence model
Member: Carnitinyl-CoA dehydratase, gene caiD (ECP_0036), UniProt Q0TLV3, EC 4.2.1.149
  (R)-carnitinyl-CoA = crotonobetainyl-CoA + H2O [RHEA:28338]
  Function: Catalyzes the reversible dehydration of L-carnitinyl-CoA to crotonobetainyl-CoA.
  Evidence for the pathway: by sequence model
Member: Carnitine operon protein CaiE, gene caiE (ECP_0035), UniProt Q0TLV4
  Function: Overproduction of CaiE stimulates the activity of CaiB and CaiD.
  Evidence for the pathway: by sequence model
Member: L-carnitine/gamma-butyrobetaine antiporter, gene caiT (ECP_0040), UniProt Q0TLU9
  4-(trimethylamino)butanoate(in) + (R)-carnitine(out) = 4-(trimethylamino)butanoate(out) + (R)-carnitine(in) [RHEA:29427]
  Location: Cell inner membrane; Multi-pass membrane protein
  Function: Catalyzes the exchange of L-carnitine for gamma-butyrobetaine.
  Evidence for the pathway: by sequence model
Member: Protein FixA, gene fixA (ECP_0041), UniProt Q0TLU8
  Function: Required for anaerobic carnitine reduction. May bring reductant to CaiA.
  Evidence for the pathway: by sequence model
Member: Protein FixB, gene fixB (ECP_0042), UniProt Q0TLU7
  Function: Required for anaerobic carnitine reduction. May bring reductant to CaiA.
  Evidence for the pathway: by sequence model
